Regulon: Zur regulon
Species: Alcanivorax borkumensis SK2
Database: RegPrecise 3
Biological process: Zinc homeostasis
Effector: Zinc ion, (Zn2+)
Regulator family: FUR
Regulator locus tag: ABO_1677
Regulog: Zur - Oceanospirillales/Alteromonadales
Regulator type: Transcription factor
Regulation mode: repressor
Size: 12 genes in 2 operons
Method: comparative genomics reconstruction; positions are relative to the first gene's start codon

Regulated operons:
- ABO_1681-can-pyrC2. Sites: TTCATGTTATGTTATAACATTGC at -56 (score 5.7); GTTATGTTATAACATTGCATCAA at -51 (score 4.9). Genes: ABO_1681: hypothetical protein; can (ABO_1682): Carbonic anhydrase (EC 4.2.1.1); pyrC2 (ABO_1683): Dihydroorotase (EC 3.5.2.3).
- dksA2-yciC-PF08856-zur2-ABO_1676-zbp-ABO_1674-ABO_1673-ABO_1672. Site: GCAATGTTATAACATAACATGAA at -34 (score 5.7). Genes: dksA2 (ABO_1680): C4-type zinc finger protein, DksA/TraR family; yciC (ABO_1679): Putative metal chaperone, GTPase of COG0523 family; PF08856 (ABO_1678): hypothetical protein; zur2 (ABO_1677): Zinc uptake regulation protein ZUR; ABO_1676: hypothetical protein; zbp (ABO_1675): Predicted zinc-binding protein; ABO_1674: Methionine ABC transporter ATP-binding protein; ABO_1673: ABC-type antimicrobial peptide transport system, permease component; ABO_1672: lipoprotein, putative.
